Ligation: reactions of human microbiome metabolites (part 1 of 2)

Source: MiMeDB, the Microbial Metabolites Database

Reactions (main precursor => main product):
Biotin => Biotinyl-5'-AMP; enzyme: Bifunctional ligase/repressor BirA; found in 1 microbe, among them Escherichia coli; source PathBank
Biotinyl-5'-AMP => Adenosine monophosphate; enzyme: Bifunctional ligase/repressor BirA; found in 1 microbe, among them Escherichia coli; source PathBank
D-Alanine => D-Alanyl-D-alanine; enzyme: D-alanine--D-alanine ligase B; found in 1 microbe, among them Escherichia coli; source PathBank
L-Alanine => UDP-N-Acetylmuramoyl-L-alanine; enzyme: UDP-N-acetylmuramate--L-alanine ligase; found in 1 microbe, among them Escherichia coli; source PathBank
D-Glutamic acid => UDP-N-Acetylmuramoyl-L-alanyl-D-glutamate; enzyme: UDP-N-acetylmuramoylalanine--D-glutamate ligase; found in 1 microbe, among them Escherichia coli; source PathBank
Succinyl-CoA => Succinic acid; enzyme: Succinate--CoA ligase [ADP-forming] subunit beta; found in 1 microbe, among them Escherichia coli; source PathBank
L-Aspartic acid => L-Asparagine; enzyme: Aspartate--ammonia ligase; found in 1 microbe, among them Escherichia coli; source PathBank
L-Serine => Adenosine monophosphate; enzyme: Serine--tRNA ligase; found in 1 microbe, among them Escherichia coli; source PathBank
L-Phenylalanine => Adenosine monophosphate; enzyme: Phenylalanine--tRNA ligase beta subunit; found in 1 microbe, among them Escherichia coli; source PathBank
L-Asparagine => Adenosine monophosphate; enzyme: Asparagine--tRNA ligase; found in 1 microbe, among them Escherichia coli; source PathBank
L-Histidine => Adenosine monophosphate; enzyme: Histidine--tRNA ligase; found in 1 microbe, among them Escherichia coli; source PathBank
L-Lysine => Adenosine monophosphate; enzyme: Lysine--tRNA ligase, heat inducible; found in 1 microbe, among them Escherichia coli; source PathBank
L-Methionine => Adenosine monophosphate; enzyme: Methionine--tRNA ligase; found in 1 microbe, among them Escherichia coli; source PathBank
L-Proline => Adenosine monophosphate; enzyme: Proline--tRNA ligase; found in 1 microbe, among them Escherichia coli; source PathBank
Adenosine triphosphate => Adenosine monophosphate; enzyme: Medium-chain fatty-acid--CoA ligase; found in 1 microbe, among them Escherichia coli; source PathBank
Glyoxylic acid => Tartronate semialdehyde; enzyme: Glyoxylate carboligase; found in 1 microbe, among them Escherichia coli; source PathBank
L-Glutamic acid => gamma-Glutamylcysteine; enzyme: Glutamate--cysteine ligase; found in 1 microbe, among them Escherichia coli; source PathBank
Succinyl-CoA => Succinic acid; enzyme: Succinate--CoA ligase [ADP-forming] subunit beta, mitochondrial; found in 1 microbe; source PathBank
Glycine => N1-(5-phospho-β-D-ribosyl)glycinamide; enzyme: Phosphoribosylamine--glycine ligase; found in 1 microbe, among them Escherichia coli; source PathBank
2-(Formamido)-N1-(5-phospho-D-ribosyl)acetamidine => 5-Aminoimidazole ribonucleotide; enzyme: Phosphoribosylformylglycinamidine cyclo-ligase; found in 1 microbe, among them Escherichia coli; source PathBank
UDP-N-Acetylmuramoyl-L-alanyl-D-glutamate => UDP-N-Acetylmuramoyl-L-alanyl-D-gamma-glutamyl-meso-2,6-diaminopimelate; enzyme: UDP-N-acetylmuramoyl-L-alanyl-D-glutamate--2,6-diaminopimelate ligase; found in 1 microbe, among them Escherichia coli; source PathBank
D-Alanyl-D-alanine => UDP-N-acetyl-α-D-muramoyl-L-alanyl-γ-D-glutamyl-meso-2,6-diaminopimeloyl-D-alanyl-D-alanine; enzyme: UDP-N-acetylmuramoyl-tripeptide--D-alanyl-D-alanine ligase; found in 1 microbe, among them Escherichia coli; source PathBank
L-Glutamic acid => Adenosine monophosphate; enzyme: Glutamate--tRNA ligase; found in 1 microbe, among them Escherichia coli; source PathBank
(R)-Lipoic acid => Lipoyl-AMP; enzyme: Lipoate-protein ligase A; found in 1 microbe, among them Escherichia coli; source PathBank
Lipoyl-AMP => Hydrogen Ion; enzyme: Lipoate-protein ligase A; found in 1 microbe, among them Escherichia coli; source PathBank
Caprylic acid => Hydrogen Ion; enzyme: Lipoate-protein ligase A; found in 1 microbe, among them Escherichia coli; source PathBank
S-Adenosylmethionine => L-Methionine; enzyme: Lipoate-protein ligase A; found in 1 microbe, among them Escherichia coli; source PathBank
Capric acid => decanoyl-CoA; enzyme: Medium-chain fatty-acid--CoA ligase; found in 1 microbe, among them Escherichia coli; source PathBank
Caproic acid => Hexanoyl-CoA; enzyme: Medium-chain fatty-acid--CoA ligase; found in 1 microbe, among them Escherichia coli; source PathBank
Dodecanoic acid => Lauroyl-CoA; enzyme: Medium-chain fatty-acid--CoA ligase; found in 1 microbe, among them Escherichia coli; source PathBank
Myristic acid => Tetradecanoyl-CoA; enzyme: Medium-chain fatty-acid--CoA ligase; found in 1 microbe, among them Escherichia coli; source PathBank
Caprylic acid => Octanoyl-CoA; enzyme: Medium-chain fatty-acid--CoA ligase; found in 1 microbe, among them Escherichia coli; source PathBank
Palmitic acid => palmitoyl-CoA; enzyme: Medium-chain fatty-acid--CoA ligase; found in 1 microbe, among them Escherichia coli; source PathBank
Stearic acid => Stearoyl-CoA; enzyme: Medium-chain fatty-acid--CoA ligase; found in 1 microbe, among them Escherichia coli; source PathBank
L-2-Amino-3-oxobutanoic acid => Glycine; enzyme: 2-amino-3-ketobutyrate coenzyme A ligase; found in 1 microbe, among them Escherichia coli; source PathBank
2-Succinylbenzoate => 2-Succinylbenzoyl-CoA; enzyme: 2-succinylbenzoate--CoA ligase; found in 1 microbe, among them Escherichia coli; source PathBank
Phenylacetic acid => Phenylacetyl-CoA; enzyme: Phenylacetate-coenzyme A ligase; found in 1 microbe, among them Escherichia coli; source PathBank
L-Carnitine => D-Carnitinyl-CoA; enzyme: Crotonobetaine/carnitine--CoA ligase; found in 1 microbe, among them Escherichia coli; source PathBank
D-Alanyl-D-alanine => N-Acetylmuramoyl-L-alanyl-D-glutamyl-L-lysyl-D-alanyl-D-alanine-diphosphoundecaprenyl-N-acetylglucosamine; enzyme: UDP-N-acetylmuramoyl-tripeptide--D-alanyl-D-alanine ligase; found in 1 microbe; source PathBank
L-Alanine => UDP-N-Acetylmuramyl-L-Ala; enzyme: UDP-N-acetylmuramate--L-alanine ligase; found in 1 microbe, among them Escherichia coli; source PathBank
Biotin => Hydrogen Ion; enzyme: Bifunctional ligase/repressor BirA; found in 1 microbe, among them Escherichia coli; source PathBank
Acetic acid => Adenosine monophosphate; enzyme: [Citrate [pro-3S]-lyase] ligase; found in 1 microbe, among them Escherichia coli; source PathBank
beta-Alanine => Pantothenic acid; enzyme: Pantoate--beta-alanine ligase; found in 1 microbe, among them Saccharomyces cerevisiae; source PathBank
L-Cysteine => Cytidine monophosphate; enzyme: Phosphopantothenate--cysteine ligase CAB2; found in 1 microbe; source PathBank
L-Glutamic acid => gamma-Glutamylcysteine; enzyme: Glutamate--cysteine ligase; found in 1 microbe; source PathBank
Palmitic acid => palmitoyl-CoA; enzyme: Long-chain-fatty-acid--CoA ligase 1; found in 1 microbe; source PathBank
Palmitic acid => palmitoyl-CoA; enzyme: Long-chain-fatty-acid--CoA ligase 4; found in 1 microbe; source PathBank
Selenomethionine => Adenosine monophosphate; enzyme: Methionine--tRNA ligase, cytoplasmic; found in 1 microbe; source PathBank
lipoate => Lipoyl-AMP; enzyme: Putative lipoate-protein ligase A; found in 1 microbe; source PathBank
Lipoyl-AMP => Adenosine monophosphate; enzyme: Putative lipoate-protein ligase A; found in 1 microbe
Butyric acid => Butyryl-CoA; enzyme: Medium-chain fatty-acid--CoA ligase; found in 1 microbe; source PathBank
L-Tyrosine => Hydrogen Ion; enzyme: Tyrosine--tRNA ligase; found in 533 microbes, among them Pyrobaculum islandicum, labreanum, marisnigri, Pyrobaculum calidifontis, Pyrobaculum arsenaticum, Methanobrevibacter smithii, Methanococcus vannielii, Halobacterium salinarum, Thermococcus onnurineus, Halorubrum lacusprofundi, Sulfolobus islandicus, Thermococcus gammatolerans, Thermococcus sibiricus, Methanothermobacter thermautotrophicus, Archaeoglobus fulgidus, Pyrococcus horikoshii, Sulfolobus solfataricus, Methanococcoides burtonii, Methanospirillum hungatei, Methanosphaera stadtmanae, Natronomonas pharaonis, Methanosarcina barkeri, Sulfolobus acidocaldarius, Methanocaldococcus jannaschii, Thermococcus kodakarensis, Haloarcula marismortui, Picrophilus torridus, Methanococcus maripaludis, Nanoarchaeum equitans, Methanosarcina mazei, Methanosarcina acetivorans, Methanopyrus kandleri, Pyrococcus furiosus, Pyrobaculum aerophilum, Sulfolobus tokodaii, Thermoplasma volcanium, Thermoplasma acidophilum, Pyrococcus abyssi, Aeropyrum pernix, Listeria welshimeri, Aeromonas hydrophila, Acidothermus cellulolyticus, Bifidobacterium adolescentis, Escherichia coli, Paracoccus denitrificans, Yersinia enterocolitica, Neisseria meningitidis, Borrelia turicatae, Mycobacterium sp. KMS, Streptococcus pyogenes, Lactococcus lactis, Clostridium thermocellum, Rhodobacter sphaeroides, Mycobacterium sp. JLS, Yersinia pestis, Streptococcus suis, Enterobacter sp. 638, Orientia tsutsugamushi, Flavobacterium johnsoniae, Clostridium botulinum, Staphylococcus aureus, Mycoplasma agalactiae, Clostridium kluyveri, Roseiflexus sp. RS-1, Limosilactobacillus reuteri, Flavobacterium psychrophilum, Bacteroides vulgatus, Parabacteroides distasonis, beijerinckii, Klebsiella pneumoniae, Pseudomonas aeruginosa, Kineococcus radiotolerans, pseudotuberculosis, Xanthobacter autotrophicus, Cronobacter sakazakii, Roseiflexus castenholzii, amyloliquefaciens, Citrobacter koseri, Streptococcus gordonii, Rickettsia canadensis, Rickettsia massiliae, Bacillus pumilus, Serratia proteamaculans, Rickettsia akari, Rickettsia rickettsii, Dinoroseobacter shibae, Lactobacillus helveticus, Desulfococcus oleovorans, Lachnoclostridium phytofermentans, Salmonella enterica, Acholeplasma laidlawii, Chlamydia trachomatis, Caulobacter sp. K31, Ureaplasma parvum, Streptococcus pneumoniae, Leuconostoc citreum, Candidatus Phytoplasma australiense, Streptomyces griseus, Opitutus terrae, Limosilactobacillus fermentum, Beijerinckia indica, Porphyromonas gingivalis, Borrelia hermsii, Shigella boydii, tasmaniensis, Wolbachia endosymbiont of Culex quinquefasciatus, Bifidobacterium longum, Candidatus Amoebophilus asiaticus, Candidatus Phytoplasma mali, Neisseria gonorrhoeae, Streptococcus equi, Anaeromyxobacter sp. K, Vibrio fischeri, Borrelia duttonii, Borrelia recurrentis, Ureaplasma urealyticum, Aliivibrio salmonicida, Borreliella burgdorferi, Escherichia fergusonii; source RHEA
D-Aspartic acid => Hydrogen Ion; enzyme: D-aspartate ligase; found in 1 microbe, among them Enterococcus faecium; source RHEA
L-Isoleucine => diphosphate; enzyme: Isoleucine--tRNA ligase; found in 569 microbes, among them Methanosaeta thermophila, labreanum, marisnigri, Methanococcus aeolicus, Methanoregula boonei, Sulfolobus islandicus, Methanothermobacter thermautotrophicus, Archaeoglobus fulgidus, Pyrococcus horikoshii, Methanothermobacter marburgensis, Pyrococcus furiosus, Sulfolobus acidocaldarius, Methanocella arvoryzae, Methanococcoides burtonii, Haloquadratum walsbyi, Methanospirillum hungatei, Natronomonas pharaonis, Methanosarcina barkeri, Methanocaldococcus jannaschii, Thermococcus kodakarensis, Haloarcula marismortui, Picrophilus torridus, Methanococcus maripaludis, Methanosarcina mazei, Methanosarcina acetivorans, Methanopyrus kandleri, Pyrobaculum aerophilum, Sulfolobus tokodaii, Thermoplasma volcanium, Thermoplasma acidophilum, Halobacterium salinarum, Sulfolobus solfataricus, Pyrococcus abyssi, Aeropyrum pernix, Listeria welshimeri, Burkholderia cenocepacia, Aeromonas hydrophila, Shewanella sp. ANA-3, Clostridium novyi, Francisella tularensis, Bacillus thuringiensis, Campylobacter fetus, Escherichia coli, Candidatus Ruthia magnifica, Yersinia enterocolitica, Azoarcus sp. BH72, Neisseria meningitidis, Borrelia turicatae, Shewanella sp. W3-18-1, Shewanella amazonensis, Psychromonas ingrahamii, Marinobacter nauticus, Desulfovibrio vulgaris, Halorhodospira halophila, Prochlorococcus marinus, Streptococcus salivarius, Shewanella baltica, Actinobacillus pleuropneumoniae, Shewanella loihica, Herminiimonas arsenicoxydans, thermodenitrificans, Desulfotomaculum reducens, Burkholderia vietnamiensis, Aeromonas salmonicida, Yersinia pestis, Stutzerimonas stutzeri, Caldicellulosiruptor saccharolyticus, mendocina, Shewanella putrefaciens, Candidatus Vesicomyosocius okutanii, Dichelobacter nodosus, Vibrio cholerae, Legionella pneumophila, Thermotoga petrophila, Staphylococcus aureus, Mycoplasma agalactiae, Clostridium kluyveri, Haemophilus influenzae, Pseudomonas putida, Thermosipho melanesiensis, Nitratiruptor sp. SB155-2, Sulfurovum sp. NBC37-1, Janthinobacterium sp. Marseille, Pseudomonas aeruginosa, Marinomonas sp. MWYL1, pseudotuberculosis, Bacillus cytotoxicus, Campylobacter curvus, Fervidobacterium nodosum, Campylobacter hominis, Cronobacter sakazakii, Vibrio campbellii, Citrobacter koseri, Streptococcus gordonii, Arcobacter butzleri, Rickettsia canadensis, Thermotoga lettingae, Shewanella sediminis, Serratia proteamaculans, Rickettsia akari, Rickettsia bellii, Shewanella pealeana, Lactobacillus helveticus, Campylobacter concisus, Burkholderia multivorans, Petrotoga mobilis, Bordetella petrii, burnetii, Acholeplasma laidlawii, Bacillus weihenstephanensis, Chlamydia trachomatis, Acaryochloris marina, Microcystis aeruginosa, Thermoanaerobacter sp. X514, Thermoanaerobacter pseudethanolicus, Xanthomonas campestris, Leptospira biflexa, Shewanella halifaxensis, Francisella philomiragia, Xylella fastidiosa, Haemophilus somnus, Candidatus Desulforudis audaxviator, Streptococcus pneumoniae, Shewanella woodyi, Cyanothece sp. ATCC 51142, Exiguobacterium sibiricum, Burkholderia ambifaria, Natranaerobius thermophilus, Stenotrophomonas maltophilia, Limosilactobacillus reuteri, Limosilactobacillus fermentum, Nostoc punctiforme, Burkholderia phymatum, Borrelia hermsii, Treponema pallidum, Burkholderia phytofirmans, Shigella boydii, Ralstonia pickettii, Helicobacter pylori, Sulfurihydrogenibium sp. YO3AOP1, tasmaniensis; source RHEA
L-Asparagine => Hydrogen Ion; enzyme: Asparagine--tRNA ligase; found in 273 microbes, among them Thermococcus gammatolerans, Pyrococcus horikoshii, Thermococcus kodakarensis, Pyrococcus furiosus, Thermoplasma volcanium, Thermoplasma acidophilum, Pyrococcus abyssi, Listeria welshimeri, Aeromonas hydrophila, Shewanella sp. ANA-3, Syntrophobacter fumaroxidans, Clostridium novyi, Pelobacter carbinolicus, Yersinia enterocolitica, Shewanella sp. W3-18-1, Shewanella amazonensis, Psychromonas ingrahamii, Desulfovibrio vulgaris, Streptococcus pyogenes, Lactococcus lactis, Streptococcus salivarius, Shewanella baltica, Clostridium thermocellum, Actinobacillus pleuropneumoniae, Shewanella loihica, thermodenitrificans, Desulfotomaculum reducens, Yersinia pestis, Streptococcus suis, Enterobacter sp. 638, Shewanella putrefaciens, Pelotomaculum thermopropionicum, Geobacter uraniireducens, Clostridium botulinum, Legionella pneumophila, Staphylococcus aureus, Clostridium kluyveri, Haemophilus influenzae, Roseiflexus sp. RS-1, Limosilactobacillus reuteri, Bacteroides vulgatus, Parabacteroides distasonis, beijerinckii, Klebsiella pneumoniae, Alkaliphilus metalliredigens, Actinobacillus succinogenes, pseudotuberculosis, Bacillus cytotoxicus, Roseiflexus castenholzii, amyloliquefaciens, Escherichia coli, Shewanella sediminis, Serratia proteamaculans, Shewanella pealeana, Alkaliphilus oremlandii, Lactobacillus helveticus, Herpetosiphon aurantiacus, Sorangium cellulosum, Acholeplasma laidlawii, Chloroflexus aurantiacus, Microcystis aeruginosa, Shewanella halifaxensis, Haemophilus somnus, Ureaplasma parvum, Candidatus Phytoplasma australiense, Synechococcus sp. PCC 7002, Porphyromonas gingivalis, Treponema pallidum, Mycoplasma arthritidis, Candidatus Phytoplasma mali, Ureaplasma urealyticum, Candidatus Azobacteroides pseudotrichonymphae, Haemophilus parasuis, Chloroflexus aggregans, Chloroflexus sp. Y-400-fl, Deinococcus deserti, Borreliella burgdorferi, Shigella flexneri, Bacillus subtilis, Mycoplasma genitalium, Synechocystis sp. PCC 6803, Lactobacillus delbrueckii, Thermus thermophilus, Buchnera aphidicola, Nostoc sp. PCC 7120, Clostridium perfringens, Listeria monocytogenes, Salmonella enterica, Streptococcus agalactiae, Mycoplasma pneumoniae, Candidatus Solibacter usitatus, Lactobacillus casei, Streptococcus thermophilus, Lactobacillus gasseri, Oenococcus oeni, Streptococcus pneumoniae, borgpetersenii, Shewanella frigidimarina, Shewanella sp. MR-4, Shewanella sp. MR-7, Borrelia afzelii, Cytophaga hutchinsonii, Shewanella denitrificans, Pseudoalteromonas atlantica, Myxococcus xanthus, Candidatus Koribacter versatilis, Deinococcus geothermalis, Baumannia cicadellinicola, Lawsonia intracellularis, Ligilactobacillus salivarius, Desulfitobacterium hafniense, Aster yellows witches'-broom phytoplasma, Sodalis glossinidius, Xanthomonas oryzae, Hahella chejuensis, Mycoplasma capricolum, Desulfovibrio alaskensis, Shigella boydii, Shigella dysenteriae; source RHEA
L-Leucine => diphosphate; enzyme: Leucine--tRNA ligase; found in 753 microbes, among them Methanosaeta thermophila, Pyrobaculum islandicum, Staphylothermus marinus, Pyrobaculum calidifontis, Methanococcus maripaludis, Pyrobaculum arsenaticum, Metallosphaera sedula, Methanococcus vannielii, Methanococcus aeolicus, Ignicoccus hospitalis, Thermoproteus neutrophilus, Thermococcus onnurineus, Methanothermobacter thermautotrophicus, Archaeoglobus fulgidus, Sulfolobus solfataricus, Pyrococcus horikoshii, Nanoarchaeum equitans, Methanococcoides burtonii, Methanosarcina barkeri, Sulfolobus acidocaldarius, Methanocaldococcus jannaschii, Thermococcus kodakarensis, Methanosarcina mazei, Methanosarcina acetivorans, Methanopyrus kandleri, Pyrococcus furiosus, Pyrobaculum aerophilum, Sulfolobus tokodaii, Thermoplasma volcanium, Thermoplasma acidophilum, Halobacterium salinarum, Pyrococcus abyssi, Aeropyrum pernix, Listeria welshimeri, Arthrobacter sp. FB24, Burkholderia cenocepacia, Aeromonas hydrophila, Shewanella sp. ANA-3, Magnetococcus marinus, Syntrophobacter fumaroxidans, Acidothermus cellulolyticus, Gramella forsetii, Mycobacterium ulcerans, Clostridium novyi, Francisella tularensis, Mycobacterium avium, Mycobacterium smegmatis, Bacillus thuringiensis, Campylobacter fetus, Bifidobacterium adolescentis, Escherichia coli, Pelobacter carbinolicus, Candidatus Ruthia magnifica, Paracoccus denitrificans, Chlorobium phaeobacteroides, Yersinia enterocolitica, Azoarcus sp. BH72, Mycobacterium bovis, Neisseria meningitidis, Borrelia turicatae, Arthrobacter aurescens, Shewanella sp. W3-18-1, Shewanella amazonensis, Nocardioides sp. JS614, Psychromonas ingrahamii, Mycobacterium vanbaalenii, Acidovorax citrulli, Marinobacter nauticus, Mycobacterium sp. KMS, bacilliformis, Burkholderia mallei, Desulfovibrio vulgaris, Polaromonas naphthalenivorans, Campylobacter jejuni, Acidovorax sp. JS42, Verminephrobacter eiseniae, Halorhodospira halophila, Prochlorococcus marinus, Streptococcus pyogenes, Lactococcus lactis, Methylibium petroleiphilum, Streptococcus salivarius, Shewanella baltica, Clostridium thermocellum, Actinobacillus pleuropneumoniae, Burkholderia pseudomallei, Rhodobacter sphaeroides, Mycobacterium sp. JLS, Shewanella loihica, Saccharopolyspora erythraea, Herminiimonas arsenicoxydans, thermodenitrificans, Desulfotomaculum reducens, Burkholderia vietnamiensis, Corynebacterium glutamicum, Chlorobium phaeovibrioides, Aeromonas salmonicida, Polynucleobacter necessarius, Mycobacterium gilvum, Yersinia pestis, Stutzerimonas stutzeri, Streptococcus suis, Enterobacter sp. 638, Salinispora tropica, Caldicellulosiruptor saccharolyticus, mendocina, Shewanella putrefaciens, Bradyrhizobium sp. ORS278, Orientia tsutsugamushi, Clavibacter michiganensis, Candidatus Vesicomyosocius okutanii, Pelotomaculum thermopropionicum, Bradyrhizobium sp. BTAi1, Dichelobacter nodosus, Vibrio cholerae, Flavobacterium johnsoniae, Dehalococcoides sp. BAV1, Acidiphilium cryptum, Geobacter uraniireducens, Synechococcus sp. WH 7803, Synechococcus sp. RCC307, Clostridium botulinum, Legionella pneumophila, Thermotoga petrophila, Staphylococcus aureus, Clostridium kluyveri, Mycobacterium tuberculosis, Haemophilus influenzae, Roseiflexus sp. RS-1, Sphingomonas wittichii, Limosilactobacillus reuteri, Brucella ovis, Pseudomonas putida, Psychrobacter sp. PRwf-1, Flavobacterium psychrophilum, Bacteroides vulgatus, Parabacteroides distasonis, Thermosipho melanesiensis, beijerinckii, Nitratiruptor sp. SB155-2, Janthinobacterium sp. Marseille, Klebsiella pneumoniae, Alkaliphilus metalliredigens, Sinorhizobium medicae, Pseudomonas aeruginosa, Actinobacillus succinogenes, Marinomonas sp. MWYL1, Kineococcus radiotolerans, Ochrobactrum anthropi, pseudotuberculosis, Bacillus cytotoxicus; source RHEA
L-Leucine => diphosphate; enzyme: Leucine--tRNA ligase, mitochondrial; found in 1 microbe, among them Saccharomyces cerevisiae; source RHEA
Biotin => Hydrogen Ion; enzyme: Putative biotin ligase; found in 13 microbes, among them Methanocaldococcus jannaschii, Bacillus subtilis, Mycobacterium tuberculosis, Escherichia coli, Paracoccus denitrificans, Salmonella enterica, Haemophilus influenzae, Neisseria gonorrhoeae, Neisseria meningitidis, Schizosaccharomyces pombe, Saccharomyces cerevisiae; source RHEA
Biotin => Hydrogen Ion; enzyme: Biotin--[acetyl-CoA-carboxylase] ligase; found in 1 microbe, among them Mycobacterium tuberculosis; source RHEA
L-Serine => Hydrogen Ion; enzyme: Type-2 serine--tRNA ligase; found in 802 microbes, among them Methanosaeta thermophila, Cenarchaeum symbiosum, Pyrobaculum islandicum, Hyperthermus butylicus, labreanum, marisnigri, Staphylothermus marinus, Pyrobaculum calidifontis, Methanococcus maripaludis, Metallosphaera sedula, Methanococcus vannielii, Methanococcus aeolicus, Methanoregula boonei, Ignicoccus hospitalis, Nitrosopumilus maritimus, Halobacterium salinarum, Candidatus Korarchaeum cryptofilum, Thermoproteus neutrophilus, Thermococcus onnurineus, Desulfurococcus kamchatkensis, Halorubrum lacusprofundi, Sulfolobus islandicus, Thermococcus gammatolerans, Thermococcus sibiricus, Methanothermobacter thermautotrophicus, Archaeoglobus fulgidus, Sulfolobus solfataricus, Pyrococcus horikoshii, Haloarcula marismortui, Methanocella arvoryzae, Methanococcoides burtonii, Haloquadratum walsbyi, Methanospirillum hungatei, Methanosphaera stadtmanae, Methanosarcina barkeri, Sulfolobus acidocaldarius, Methanocaldococcus jannaschii, Thermococcus kodakarensis, Picrophilus torridus, Methanosarcina mazei, Methanosarcina acetivorans, Methanopyrus kandleri, Pyrococcus furiosus, Pyrobaculum aerophilum, Sulfolobus tokodaii, Thermoplasma volcanium, Thermoplasma acidophilum, Pyrococcus abyssi, Aeropyrum pernix, Listeria welshimeri, Arthrobacter sp. FB24, Burkholderia cenocepacia, Aeromonas hydrophila, Shewanella sp. ANA-3, Magnetococcus marinus, Syntrophobacter fumaroxidans, Acidothermus cellulolyticus, Mycobacterium ulcerans, Clostridium novyi, Francisella tularensis, Mycobacterium avium, Mycobacterium smegmatis, Bacillus thuringiensis, Campylobacter fetus, Bifidobacterium adolescentis, Escherichia coli, Pelobacter carbinolicus, Paracoccus denitrificans, Chlorobium phaeobacteroides, Yersinia enterocolitica, Azoarcus sp. BH72, Mycobacterium bovis, Neisseria meningitidis, Arthrobacter aurescens, Shewanella sp. W3-18-1, Shewanella amazonensis, Nocardioides sp. JS614, Psychromonas ingrahamii, Mycobacterium vanbaalenii, Acidovorax citrulli, Marinobacter nauticus, Mycobacterium sp. KMS, bacilliformis, Burkholderia mallei, Desulfovibrio vulgaris, Polaromonas naphthalenivorans, Campylobacter jejuni, Acidovorax sp. JS42, Verminephrobacter eiseniae, Halorhodospira halophila, Prochlorococcus marinus, Streptococcus pyogenes, Lactococcus lactis, Methylibium petroleiphilum, Streptococcus salivarius, Shewanella baltica, Clostridium thermocellum, Actinobacillus pleuropneumoniae, Burkholderia pseudomallei, Mycobacterium sp. JLS, Shewanella loihica, Herminiimonas arsenicoxydans, thermodenitrificans, Desulfotomaculum reducens, Burkholderia vietnamiensis, Chlorobium phaeovibrioides, Aeromonas salmonicida, Polynucleobacter necessarius, Yersinia pestis, Stutzerimonas stutzeri, Enterobacter sp. 638, Caldicellulosiruptor saccharolyticus, mendocina, Shewanella putrefaciens, Bradyrhizobium sp. ORS278, Orientia tsutsugamushi, Clavibacter michiganensis, Candidatus Vesicomyosocius okutanii, Pelotomaculum thermopropionicum, Bradyrhizobium sp. BTAi1, Dichelobacter nodosus, Vibrio cholerae, Dehalococcoides sp. BAV1, Acidiphilium cryptum, Geobacter uraniireducens, Synechococcus sp. WH 7803, Synechococcus sp. RCC307, Clostridium botulinum, Legionella pneumophila, Thermotoga petrophila, Staphylococcus aureus, Mycoplasma agalactiae, Clostridium kluyveri, Mycobacterium tuberculosis, Haemophilus influenzae, Roseiflexus sp. RS-1, Sphingomonas wittichii, Limosilactobacillus reuteri, Pseudomonas putida, Psychrobacter sp. PRwf-1, Thermosipho melanesiensis, Nitratiruptor sp. SB155-2, Sulfurovum sp. NBC37-1, Janthinobacterium sp. Marseille, Klebsiella pneumoniae, Alkaliphilus metalliredigens, Sinorhizobium medicae, Pseudomonas aeruginosa, Actinobacillus succinogenes, Marinomonas sp. MWYL1, pseudotuberculosis; source RHEA
L-Serine => Hydrogen Ion; enzyme: Serine--tRNA ligase, cytoplasmic; found in 1 microbe, among them Saccharomyces cerevisiae; source RHEA
L-Alanine => diphosphate; enzyme: Alanine--tRNA ligase; found in 693 microbes, among them Methanosaeta thermophila, Cenarchaeum symbiosum, Pyrobaculum islandicum, Thermofilum pendens, Hyperthermus butylicus, labreanum, marisnigri, Staphylothermus marinus, Pyrobaculum calidifontis, Methanococcus maripaludis, Pyrobaculum arsenaticum, Metallosphaera sedula, Methanobrevibacter smithii, Methanococcus vannielii, Methanococcus aeolicus, Methanoregula boonei, Ignicoccus hospitalis, Caldivirga maquilingensis, Nitrosopumilus maritimus, Halobacterium salinarum, Candidatus Korarchaeum cryptofilum, Thermoproteus neutrophilus, Halorubrum lacusprofundi, Sulfolobus islandicus, Methanothermobacter thermautotrophicus, Archaeoglobus fulgidus, Pyrococcus horikoshii, Sulfolobus acidocaldarius, Sulfolobus solfataricus, Methanocella arvoryzae, Methanococcoides burtonii, Haloquadratum walsbyi, Methanospirillum hungatei, Methanosphaera stadtmanae, Natronomonas pharaonis, Methanosarcina barkeri, Methanocaldococcus jannaschii, Thermococcus kodakarensis, Haloarcula marismortui, Picrophilus torridus, Methanosarcina mazei, Methanosarcina acetivorans, Methanopyrus kandleri, Pyrococcus furiosus, Pyrobaculum aerophilum, Sulfolobus tokodaii, Thermoplasma volcanium, Thermoplasma acidophilum, Pyrococcus abyssi, Aeropyrum pernix, Listeria welshimeri, Arthrobacter sp. FB24, Burkholderia cenocepacia, Aeromonas hydrophila, Shewanella sp. ANA-3, Magnetococcus marinus, Syntrophobacter fumaroxidans, Acidothermus cellulolyticus, Gramella forsetii, Mycobacterium ulcerans, Clostridium novyi, Francisella tularensis, Mycobacterium avium, Mycobacterium smegmatis, Bacillus thuringiensis, Campylobacter fetus, Bifidobacterium adolescentis, Escherichia coli, Pelobacter carbinolicus, Candidatus Ruthia magnifica, Paracoccus denitrificans, Chlorobium phaeobacteroides, Yersinia enterocolitica, Azoarcus sp. BH72, Mycobacterium bovis, Neisseria meningitidis, Arthrobacter aurescens, Shewanella sp. W3-18-1, Shewanella amazonensis, Nocardioides sp. JS614, Psychromonas ingrahamii, Mycobacterium vanbaalenii, Acidovorax citrulli, Marinobacter nauticus, Mycobacterium sp. KMS, bacilliformis, Burkholderia mallei, Desulfovibrio vulgaris, Polaromonas naphthalenivorans, Campylobacter jejuni, Acidovorax sp. JS42, Verminephrobacter eiseniae, Halorhodospira halophila, Prochlorococcus marinus, Streptococcus pyogenes, Lactococcus lactis, Methylibium petroleiphilum, Streptococcus salivarius, Shewanella baltica, Clostridium thermocellum, Acinetobacter baumannii, Actinobacillus pleuropneumoniae, Burkholderia pseudomallei, Rhodobacter sphaeroides, Mycobacterium sp. JLS, Shewanella loihica, Saccharopolyspora erythraea, Herminiimonas arsenicoxydans, thermodenitrificans, Desulfotomaculum reducens, Burkholderia vietnamiensis, Corynebacterium glutamicum, Chlorobium phaeovibrioides, Aeromonas salmonicida, Polynucleobacter necessarius, Mycobacterium gilvum, Yersinia pestis, Stutzerimonas stutzeri, Streptococcus suis, Enterobacter sp. 638, Salinispora tropica, Caldicellulosiruptor saccharolyticus, mendocina, Shewanella putrefaciens, Bradyrhizobium sp. ORS278, Orientia tsutsugamushi, Clavibacter michiganensis, Candidatus Vesicomyosocius okutanii, Pelotomaculum thermopropionicum, Bradyrhizobium sp. BTAi1, Dichelobacter nodosus, Vibrio cholerae, Flavobacterium johnsoniae, Dehalococcoides sp. BAV1, Acidiphilium cryptum, Geobacter uraniireducens, Synechococcus sp. WH 7803, Synechococcus sp. RCC307, Clostridium botulinum, Legionella pneumophila, Thermotoga petrophila, Staphylococcus aureus, Mycoplasma agalactiae, Clostridium kluyveri, Mycobacterium tuberculosis, Haemophilus influenzae, Roseiflexus sp. RS-1, Sphingomonas wittichii, Brucella ovis, Pseudomonas putida, Psychrobacter sp. PRwf-1, Flavobacterium psychrophilum, Bacteroides vulgatus, Parabacteroides distasonis, Thermosipho melanesiensis; source RHEA
L-Alanine => diphosphate; enzyme: Alanine--tRNA ligase; found in 1 microbe, among them Escherichia coli; source RHEA